MNXR200935: reaction in the MetaNetX namespace

Reaction: adenosine 3',5'-bisphosphate + S-(9Z,12Z,15Z-octadecatrienoyl)-4'-phosphopantetheine + 2 H(+) = (9Z,12Z,15Z)-octadecatrienoyl-CoA + H2O
Mass and charge balanced.

The same reaction in each source database:
- Rhea 67532: (9Z,12Z,15Z)-octadecatrienoyl-CoA + H2O = S-(9Z,12Z,15Z-octadecatrienoyl)-4'-phosphopantetheine + adenosine 3',5'-bisphosphate + 2 H(+)
